hsa-miR-4478
Mus musculus, miRTarBase

Content: experimentally tested microRNA to target interactions; genes are those of the organism named

Weak evidence from HITS-CLIP聽, PMID 24038734 (3):
Cd99 Lmtk2 Tnfrsf10b
